Organism: Saccharomyces cerevisiae S288C
Source: CYC2008 curated catalogue

Subunits:
- SAP185
- SIT4

Method: Affinity Capture-Western
References: PMID 8649382

Complex: Sap185p/Sit4p complex